MNXR133260: acid phosphatase

Reaction: 2-naphthyl dihydrogen phosphate + H2O = 2 H(+) + 2-naphthol + phosphate
Mass and charge balanced.
Compounds:
- 2-naphthyl dihydrogen phosphate (MNXM165982; chebi:91043), C10H9O4P, charge 0, SMILES O=P(O)(O)OC1=CC2=CC=CC=C2C=C1
- H2O (WATER; mnx:WATER), H2O, charge 0, SMILES [H]O[H]
- H(+) (MNXM1; mnx:PROTON), H, charge 1, SMILES [H+]
- 2-naphthol (MNXM4973; chebi:10432), C10H8O, charge 0, SMILES OC1=CC=C2C=CC=CC2=C1
- phosphate (MNXM9; chebi:43474), HO4P, charge -2, SMILES [H]OP(=O)([O-])[O-]
EC numbers: 3.1.3.2 (acid phosphatase); 3.1.3.48 (protein-tyrosine-phosphatase)

The same reaction in each source database:
- SABIO-RK 7185: H2O + beta-Naphthyl phosphate = Phosphate + beta-Naphthol
